Compound: Bakkenolide A
KEGG compound C09350

Properties
- Formula: C15H22O2
- Exact mass: 234.1620
- Mol weight: 234.33

Classification
- Phytochemical compounds > Terpenoids > Sesquiterpenoids (C15) > Others

Cross-references
- CAS: 19906-72-0
- PubChem: 11541
- KNApSAcK: C00003225
- NIKKAJI: J16.122E
